Reaction class: C1y-C1z:*-O1a:C1a+C1y+C2x-C1a+C1y+C2x
KEGG reaction class RC01526 (atom-type changes at the reaction centre, the different atoms and the matched atoms)

## Substrate-product pairs
10-Deoxymethymycin / Methymycin
Narbomycin / Pikromycin

## Reactions
10-Deoxymethymycin + 2 Reduced ferredoxin + Oxygen + 2 H+ <=> Methymycin + 2 Oxidized ferredoxin + H2O (R06463)
Narbomycin + 2 Reduced ferredoxin + 2 H+ + Oxygen <=> Pikromycin + 2 Oxidized ferredoxin + H2O (R06464)

## Pathways
Biosynthesis of 12-, 14- and 16-membered macrolides (rn00522)
Metabolic pathways (rn01100)
Biosynthesis of secondary metabolites (rn01110)

## Orthologs
pikromycin synthase [EC:1.14.15.33] (K16006)
